Candidate Homo sapiens genes, from OCR of the figure and alias matching: SLC26A4

Caption: Biosynthetic pathways of carotenoids and ketocarotenoids in Chlamydomonas reinhardtii. In the lower right corner is the numbering of ß-ionone ring as well as positions where hydroxylation and ketolation reactions take place. In order to direct cell’s resources towards biosynthesis of highly valuable canthaxanthin and astaxanthin, we identified two competing side pathways—the α-carotene biosynthesis and xanthophylls cycle—that need to be eliminated. These pathways are highlighted in coloured boxes.
Paper: Metabolic engineering of ketocarotenoids biosynthetic pathway in Chlamydomonas reinhardtii strain CC-4102. Nam Trung Tran, et al. Sci Rep. 2020;10:10688. PMC7329852, F1
Pathway figure: Biosynthetic pathways of carotenoids and ketocarotenoids in Chlamydomonas reinhardtii
